FGF16: pathway-derived functional interactions
Reactome functional interaction network. Organism: Homo sapiens.

FGF16 acts on [activation, catalysis] HRAS, KRAS, NRAS.
FGF16 acts on [catalysis, same complex, shared input] RPS27A, UBA52, UBB, UBC.
FGF16 acts on and is acted on by [catalysis, same complex, shared input] FGFR2, FGFR3, FGFR4, FRS2.
FGF16 acts on and is acted on by [catalysis, shared input] FGF1, FGF10, FGF17, FGF18, FGF19, FGF2, FGF20, FGF22, FGF23, FGF3, FGF4, FGF5, FGF6, FGF7, FGF8, FGF9, KLB.
FGF16 is acted on by [activation] IL1RAP, IL1RL1, IL33, IRAK1, IRAK4, MYD88, TRAF6.
FGF16 is acted on by [catalysis] MAPK1, MAPK3.
FGF16 is functionally linked, without direction, to [same complex, shared input] CBL, FRS3, GAB1, GRB2, PIK3CA, PIK3R1, PLCG1, PTPN11, SHC1, SOS1.
FGF16 is functionally linked, without direction, to [same complex] PIK3CB, PIK3R2.